Pathway figure: Signaling pathway of CCR5 and neuronal plasticity
Paper: Entanglement of CCR5 and Alzheimer’s Disease. Tianwen Li, et al. Front Aging Neurosci. 2019;11:209. PMC6692443, F2
Candidate Mus musculus genes, from OCR of the figure and alias matching: Ccr5, Cat, Apk, pc, pk

Caption: The signaling pathway of CCR5 and neuronal plasticity. The arrow represents promotion, while the ⊥ represents inhibition. The thickness of the arrow and ⊥ indicates the intensity of promotion or inhibition.
